Possible Homo sapiens genes, matched automatically to the figure's text: CCR2, CD36, FABP4, CXCR1, STAT3

Caption: EOC metastasize preferentially to the omentum, composed of mesothelial cells atop of adipocytes. (A) Adipocytes release cytokines and chemokines that influence the progression of EOC. IL-6 and adiponectin act as chemoattractants, homing HGSOC spheroids to the omentum, and increasing their ability to adhere and invade. IL-8, released by adipocytes, binds CXCR1 on EOC cells, activating the STAT3/MAPK pathway and increasing adhesion and invasion of EOC cells. MCP-1, released by adipocytes, binds CCR2 on EOC cells, activating the PI3k/AKT pathway, increasing proliferation. CD36 and FABP4 receptors on EOC cells are involved in the uptake of fatty acids that can be utilized by the cancer cells as a source of energy. (B) Milky spots are highly vascularized areas, rich in immune cells. They are primarily composed of macrophages with a lesser proportion of T cells, B cells and neutrophils. EOC cells release IL-8 and MCP-1 that cause NETosis of neutrophils, to which cancer cells preferentially bind. Macrophages release many cytokines aiding in the adhesion, migration and invasion of HGSOC spheroids. Created with BioRender.com.
Paper: The Transcoelomic Ecosystem and Epithelial Ovarian Cancer Dissemination. Sabrina J. Ritch, et al. Front Endocrinol (Lausanne). 2022;13:886533. PMC9096207, F4
Pathway figure: Transcoelomic Ecosystem and Epithelial Ovarian Cancer Dissemination
